Organism: Homo sapiens
Source: miRTarBase
Content: experimentally tested microRNA to target interactions; genes are those of the organism named

Repressed targets with strong evidence (2):
- CDK8 (cyclin dependent kinase 8): Luciferase reporter assay, Western blotting, qRT-PCR, Flow cytometry; PMID 33911969
- KPNA4 (karyopherin subunit alpha 4): Luciferase reporter assay, qRT-PCR, Western blot; PMID 28000015

Weak evidence from HITS-CLIP, PMID 19536157 (2):
RAB31, UGT2B4

Weak evidence from HITS-CLIP, PMID 21572407 (3):
ADAMTS9, HACE1, SLC25A12

Weak evidence from HITS-CLIP, PMID 23313552 (1):
NFIC

Weak evidence from HITS-CLIP, PMID 23824327 (8):
- CAPRIN1 (cell cycle associated protein 1)
- CLN8 (CLN8 transmembrane ER and ERGIC protein)
- GATM (glycine amidinotransferase)
- IGF1 (insulin like growth factor 1)
- KCNK6 (potassium two pore domain channel subfamily K member 6)
- MX2 (MX dynamin like GTPase 2)
- NECAB1 (N-terminal EF-hand calcium binding protein 1)
- SORCS2 (sortilin related VPS10 domain containing receptor 2)

Weak evidence from HITS-CLIP, PMID 24906430 (7):
- BNC2 (basonuclin zinc finger protein 2)
- C12orf60 (chromosome 12 open reading frame 60)
- CDH6 (cadherin 6)
- LPP (LIM domain containing preferred translocation partner in lipoma)
- SATB1 (SATB homeobox 1)
- SPATA6 (spermatogenesis associated 6)
- ZNF860 (zinc finger protein 860)

Weak evidence from HITS-CLIP, PMID 27418678 (17):
ARHGEF9, EOGT, GLP1R, KCNQ3, LRP2BP, MYO5A, NEUROD2, RBBP9, RSPO1, SDK2, SMIM21, TACR3, TBCK, TLR5, UBE2E3, ZDHHC15, ZNF551

Weak evidence from PAR-CLIP, HITS-CLIP, PMID 21572407 (16):
- ADH1B (alcohol dehydrogenase 1B (class I), beta polypeptide)
- AMER1 (APC membrane recruitment protein 1)
- ARHGAP42 (Rho GTPase activating protein 42)
- ATP7A (ATPase copper transporting alpha)
- CHORDC1 (cysteine and histidine rich domain containing 1)
- CYP4V2 (cytochrome P450 family 4 subfamily V member 2)
- EPHA1 (EPH receptor A1)
- GABRG1 (gamma-aminobutyric acid type A receptor subunit gamma1)
- HHIP (hedgehog interacting protein)
- ITGA1 (integrin subunit alpha 1)
- MMADHC (metabolism of cobalamin associated D)
- OSBPL9 (oxysterol binding protein like 9)
- RRAGC (Ras related GTP binding C)
- SSPN (sarcospan)
- TAOK1 (TAO kinase 1)
- UBR3 (ubiquitin protein ligase E3 component n-recognin 3)

Weak evidence from PAR-CLIP, PMID 20371350 (16):
- CTCF (CCCTC-binding factor)
- CTSE (cathepsin E)
- DCAF8 (DDB1 and CUL4 associated factor 8)
- DEK (DEK proto-oncogene)
- DMD (dystrophin)
- IGFBP5 (insulin like growth factor binding protein 5)
- JKAMP (JNK1/MAPK8 associated membrane protein)
- KCNJ6 (potassium inwardly rectifying channel subfamily J member 6)
- PEG10 (paternally expressed 10)
- RGS5 (regulator of G protein signaling 5)
- SHH (sonic hedgehog signaling molecule)
- SIGMAR1 (sigma receptor chaperone 1)
- SYT9 (synaptotagmin 9)
- TRIM13 (tripartite motif containing 13)
- ZFHX2 (zinc finger homeobox 2)
- ZNF35 (zinc finger protein 35)

Weak evidence from PAR-CLIP, PMID 21572407 (34):
ABI2, ACTA1, APP, AR, BRWD3, CBX1, CCNK, CERCAM, DGKH, DYRK2, EDA2R, ENTPD5, FBXO28, GPBP1L1, GXYLT2, HOXC8, IGLON5, KATNAL1, LHFPL2, LRIG3, MAPRE2, MB21D2, MBNL2, MED10, MKLN1,
OPCML, PCDH11Y, PLCB1, PLP1, PROX1, PURB, TMEM106C, TMTC3, TRAF5

Weak evidence from PAR-CLIP, PMID 22012620 (1):
RPL28

Weak evidence from PAR-CLIP, PMID 22100165 (2):
- KIF1B (kinesin family member 1B)
- C1D (C1D nuclear receptor corepressor)

Weak evidence from PAR-CLIP, PMID 23446348 (56):
POPDC1 KCNK12 KCNJ3 PURA ZSWIM6 ETV6 PAPSS2 KANSL1L CLEC2D CALHM5 ASB11 SEC23IP UBXN2B EFCAB11 ELF2 PPP4R2 ENTHD1 PLEKHA3 HNRNPA0 MYADM LHFPL5 TSPAN2 CYGB CCDC38 TECRL
TMEM106B GRIN2B CFL2 CSMD1 NELL2 STARD8 USP25 ZNF333 HMGXB4 BRCC3 CSRNP3 DOCK7 EPHA5 WDR72 SENP1 IFTAP TMEM132B SV2B AMMECR1 DUSP7 GLRX2 RIC8B SPSB1 SLC35E3 ZNF268
PGBD4 CREB1 NRF1 DMAC2L RBM22 VEGFA

Weak evidence from PAR-CLIP, PMID 23592263 (17):
- AKT3 (AKT serine/threonine kinase 3)
- AZIN1 (antizyme inhibitor 1)
- ELL2 (elongation factor for RNA polymerase II 2)
- FLVCR1 (FLVCR choline and heme transporter 1)
- KPNA2 (karyopherin subunit alpha 2)
- NDUFC2-KCTD14 (NDUFC2-KCTD14 readthrough)
- NT5C1B (5'-nucleotidase, cytosolic IB)
- NT5C1B-RDH14 (NT5C1B-RDH14 readthrough)
- NUFIP2 (nuclear FMR1 interacting protein 2)
- OXR1 (oxidation resistance 1)
- PATL1 (PAT1 homolog 1, processing body mRNA decay factor)
- PEX26 (peroxisomal biogenesis factor 26)
- PRKAA1 (protein kinase AMP-activated catalytic subunit alpha 1)
- SAP18 (Sin3A associated protein 18)
- STX6 (syntaxin 6)
- ZFX (zinc finger protein X-linked)
- ZNF449 (zinc finger protein 449)

Weak evidence from PAR-CLIP, PMID 24398324 (2):
THBS1, ZBTB34

Weak evidence from PAR-CLIP, PMID 26701625 (7):
- CDKN1A (cyclin dependent kinase inhibitor 1A)
- SMTN (smoothelin)
- SHANK3 (SH3 and multiple ankyrin repeat domains 3)
- SESN1 (sestrin 1)
- CHP1 (calcineurin like EF-hand protein 1)
- DIAPH1 (diaphanous related formin 1)
- STMP1 (short transmembrane mitochondrial protein 1)

Weak evidence from PAR-CLIP, PMID 27292025 (1):
- ACVR2B (activin A receptor type 2B)

microRNA: hsa-miR-567
